Reaction: 2'-hydroxydaidzein + H2O = asphodelin A
Not balanced or not checked.
Compounds:
- 2'-hydroxydaidzein (MNXM3151; chebi:77800), C15H9O5, charge -1, SMILES O=C1C(C2=C(O)C=C(O)C=C2)=COC2=C1C=CC([O-])=C2
- H2O (WATER; mnx:WATER), H2O, charge 0, SMILES [H]O[H]
- asphodelin A (MNXM36162; chebi:65453), C15H10O6, charge 0, SMILES O=C1OC2=CC(O)=CC=C2C(O)=C1C1=C(O)C=C(O)C=C1

The same reaction in each source database:
- ModelSEED: H2O + 2'-Hydroxydaidzein = 2 H+ + 3-(2,4-dihydroxyphenyl)-4,7-dihydroxycoumarin

Names: RXN-10866; rxn1063_m; rxn1063_p; rxn1063_c

Source identifiers: ModelSEED rxn32136, ModelSEED rxn32138, ModelSEED rxn32142
MetaNetX MNXR180106
